sazetidine-A
Rattus norvegicus, Comparative Toxicogenomics Database, MeSH C514816

Interactions in context:
- sazetidine-A analog inhibits the reaction [epibatidine binds to and results in increased activity of [CHRNA2 protein binds to CHRNB2 protein]] (PMID 21905669)
- sazetidine-A analog inhibits the reaction [epibatidine binds to and results in increased activity of [CHRNA4 protein binds to CHRNB2 protein]] (PMID 21905669)
- sazetidine-A binds to [CHRNA4 protein binds to CHRNB2 protein] (PMID 21274704)
